Nitrogen regulatory protein P-II 1 (glnB, b2553, UniProt P0A9Z1)

Organism: Escherichia coli K-12 MG1655
General function: transcription, DNA-templated
Specific function: P-II indirectly controls the transcription of the glutamine synthetase gene (glnA). P-II prevents NR-II-catalyzed conversion of NR-I to NR-I-phosphate, the transcriptional activator of GlnA. When P-II is uridylylated to P-II-UMP, these events are reversed. When the ratio of Gln to 2-ketoglutarate decreases, P-II is uridylylated to P-II-UMP, which causes the deadenylation of glutamine synthetase by GlnE, so activating the enzyme.

Gene Ontology:
Function: enzyme regulator activity; identical protein binding; nucleotide binding; regulation of nitrogen utilization; regulation of transcription, DNA-templated; transcription, DNA-templated